DCP1A-NR3C1-PNRC2-UPF1 complex
Homo sapiens, CORUM

Dexamethasone treatment triggers efficient formation of the DCP1A-NR3C1-PNRC2-UPF1-complex. The authors demonstrate that 'Glucocorticoid receptor-mediated mRNA decay' (GMD) targets a subset of cellular mRNAs. Results suggest that GMD plays an important role in the chemotaxis of monocytes via regulation of CCL2 mRNA stability.

Functions: nuclear-transcribed mRNA catabolic process; cellular response to glucocorticoid stimulus; regulation of monocyte chemotaxis
Drugs: Using human gene chip gene expression experiments, it was shown that dexamethasone increases the activity of the DCP1A-NR3C1-PNRC2-UPF1-complex (PMID: 25775514).
Cell line: HEK293T cells
Purification: coimmunoprecipitation
Reference: PMID 25775514

Subunits (4):
- DCP1A (decapping mRNA 1A): mRNA-decapping enzyme 1A
- NR3C1 (nuclear receptor subfamily 3 group C member 1): Glucocorticoid receptor
- PNRC2 (proline rich nuclear receptor coactivator 2): Proline-rich nuclear receptor coactivator 2
- UPF1 (UPF1 RNA helicase and ATPase): Regulator of nonsense transcripts 1
